gallocatechol
Danio rerio, Comparative Toxicogenomics Database, MeSH C057580

Effects on cell and tissue processes:
- [Cadmium affects metabolic process] which results in decreased abundance of gallocatechol, in Intestines (PMID 39288879)
- [[Cadmium co-treated with [Polyvinyl Chloride results in increased abundance of Microplastics]] affects metabolic process] which results in decreased abundance of gallocatechol, in Intestines (PMID 39288879)
- [[Polypropylenes results in increased abundance of Microplastics] which affects metabolic process] which results in decreased abundance of gallocatechol, in Intestines (PMID 39288879)
- [[Polyvinyl Chloride results in increased abundance of Microplastics] which affects metabolic process] which results in decreased abundance of gallocatechol, in Intestines (PMID 39288879)
